Organism: Homo sapiens

Regulation collected from pathway and interaction resources:
TRIP10 (Cdc42-interacting protein 4) inhibits [this gene product] [HINT, HPRD, HuRI, Lit-BM-17, SIGNOR; PMID 11431473, 26507661]
PRKACA (cAMP-dependent protein kinase catalytic subunit alpha) inhibits [this gene product] [PhosphoSite, SIGNOR, iPTMnet; PMID 26507661]
Signalling regulators without a cited paper, each inhibits [this gene product]: AMOT [KEGG]
AR (Androgen receptor) regulates transcription of [this gene product] [HTRIdb; PMID 20610535]
Phosphorylation at Ser702 by PRKACA [PhosphoSite, SIGNOR; PMID 26507661]
Binding partners, no direction known: NHERF1 [DOMINO, HINT, SPIKE; PMID 11285285, 33961781]; PACSIN1 [HINT, HPRD, Lit-BM-17, SPIKE; PMID 11431473, 20936779]; SH3BP1 [HINT, IntAct; PMID 33961781, 35271311]

Intercellular roles and location: intracellular, tight junction

Target: ARHGAP17
Identifier: Q68EM7
Protein name: Rho GTPase-activating protein 17